# Type IX secretion/gliding motility system

Organism: Bacteria and Archaea
Source: COG database 2024

Orthologous groups:
- PorK/GldK: Type IX secretion system/gliding motility periplasmic component PorK/GldK, forms PorK-PorN ring (COG6063; category cell motility, intracellular trafficking, secretion, and vesicular transport; PMID 19966289, 32752268)
- PorL/GldL: Type IX secretion system/gliding motility motor stator component PorL/GldL (COG6064; category cell motility, intracellular trafficking, secretion, and vesicular transport; PMID 19966289, 32752268, 35446127; PDB 7SAT)
- PorM/GldM: Type IX secretion system/gliding motility motor rotor component PorM/GldM (COG6065; category cell motility, intracellular trafficking, secretion, and vesicular transport; PMID 19966289, 32752268, 35446127; PDB 7SAT)
- PorN: Type IX secretion system/gliding motility periplasmic component PorN/GldN, forms PorK-PorN ring (COG6066; category cell motility, intracellular trafficking, secretion, and vesicular transport; PMID 19966289, 32752268; PDB 7PVH)
- PorP: Outer membrane porin, includes type IX secretion system component PorP/SprF (COG6067; category intracellular trafficking, secretion, and vesicular transport; PMID 32752268)
- PorQ: Type IX secretion system outer membrane component PorQ (COG6068; category intracellular trafficking, secretion, and vesicular transport; PMID 32752268)
- PorT/SprT: Type IX secretion system outer membrane porin PorT/SprT, contains beta-barrel domain (COG6069; category intracellular trafficking, secretion, and vesicular transport; PMID 32752268)
- PorU: Type IX secretion system sortase component PorU (COG6070; category intracellular trafficking, secretion, and vesicular transport; PMID 32752268; PDB 6ZA2)
- PorV: Type IX secretion system outer membrane component PorV/LptO (COG6071; category intracellular trafficking, secretion, and vesicular transport; PMID 28821836, 32752268; PDB 6H3I)
- PorW/SprE: Type IX secretion system component PorW/SprE, contains TPR repeats (COG6072; category intracellular trafficking, secretion, and vesicular transport; PMID 32752268)
- SprA: Type IX secretion system outer membrane translocon component Sov/SprA (COG6073; category intracellular trafficking, secretion, and vesicular transport; PMID 30405243, 32752268; PDB 6H3J)
- Plug: Type IX secretion system periplasmic plug component (COG6074; category intracellular trafficking, secretion, and vesicular transport; PMID 32752268; PDB 6H3J)
- SprB: Cell surface protein, contains SprB repeat of type IX secretion system (COG6075; category intracellular trafficking, secretion, and vesicular transport; PMID 18281397, 31262839, 38517170)
- PorX: Response regulator PorX of type IX secretion system, combines REC with PglZ phosphodiesterase domain (COG6076; category signal transduction mechanisms, intracellular trafficking, secretion, and vesicular transport; PMID 16740923, 36464236, 38503809 ; PDB 7PVA)
- CTD-A: Type IX system secreted protein, contains C-terminal sorting domain type A (COG6083; category intracellular trafficking, secretion, and vesicular transport; PMID 28396348)
- CTD-B: Type IX system secreted protein, contains C-terminal sorting domain type B  (COG6085; category intracellular trafficking, secretion, and vesicular transport; PMID 27005013, 28396348; PDB 5HFS)
- CTD-C: Type IX system secreted protein, contains C-terminal sorting domain type C (COG6086; category intracellular trafficking, secretion, and vesicular transport; PMID 24363341, 27005013, 28396348)
